EC 6.3.1.2: glutamine synthetase

Other names: glutamate--ammonia ligase; L-glutamine synthetase
Class: Ligases (EC 6.-.-.-) > Forming carbon-nitrogen bonds (EC 6.3.-.-) > Acid--ammonia (or amine) ligases (amide synthases) (EC 6.3.1.-)
Reaction catalysed:
- L-glutamate + NH4(+) + ATP = L-glutamine + ADP + phosphate + H(+)
Rhea reactions: L-glutamate + NH4(+) + ATP = L-glutamine + ADP + phosphate + H(+) (RHEA:16169)
Comments:
- Glutamine synthetase, which catalyzes the incorporation of ammonium into glutamate, is a key enzyme of nitrogen metabolism found in all domains of life.
- Several types have been described, differing in their oligomeric structures and cofactor requirements.
Cofactors recorded on its proteins: Mg(2+) (99), Mn(2+) (18), biotin (1)
Pathways recorded on its proteins:
- Amino-acid metabolism; L-glutamate metabolism (2)

Swiss-Prot proteins (176 in 138 organisms):
- Acanthamoeba polyphaga mimivirus (APMV): MIMI_R565 (Q5UR44)
- Acidithiobacillus ferrooxidans (Thiobacillus ferrooxidans): glnA (P07804)
- Acomys cahirinus (Cairo spiny mouse): GLUL (Q9QY94)
- Agaricus bisporus (White button mushroom): glnA (O00088)
- Alnus glutinosa (European alder) (Betula alnus var. glutinosa): GLN1 (O04867)
- Amanita muscaria (Fly agaric) (Agaricus muscarius): GLN1 (Q8X169)
- Aquifex aeolicus (strain VF5): glnA (O66514)
- Arabidopsis thaliana (Mouse-ear cress): GLN1-1 (Q56WN1), GLN1-2 (Q8LCE1), GLN1-3 (Q9LVI8), GLN1-4 (Q9FMD9), GLN1-5 (Q8GXW5), GLN2 (Q43127)
- Archaeoglobus fulgidus (strain ATCC 49558 / DSM 4304 / JCM 9628 / NBRC 100126 / VC-16): glnA (O29313)
- Aspergillus nidulans (strain FGSC A4 / ATCC 38163 / CBS 112.46 / NRRL 194 / M139) (Emericella nidulans): glnA (Q96V52)
- Azorhizobium caulinodans (strain ATCC 43989 / DSM 5975 / JCM 20966 / LMG 6465 / NBRC 14845 / NCIMB 13405 / ORS 571): glnA (P94126)
- Azospirillum brasilense: glnA (P10583)
- Azotobacter vinelandii: glnA (P22248)
- Bacillus cereus: glnA (P19064)
- Bacillus subtilis (strain 168): glnA (P12425)
- Bacteroides fragilis (strain YCH46): glnA (P15623)
- Bos taurus (Bovine): GLUL (P15103)
- Bradyrhizobium diazoefficiens (strain JCM 10833 / BCRC 13528 / IAM 13628 / NBRC 14792 / USDA 110): glnA (P05457), glnII (P04772)
- Brassica napus (Rape): GLN2 (Q42624)
- Butyrivibrio fibrisolvens: glnA (Q05650)
- Caenorhabditis elegans: gln-2 (P34497)
- Candida glabrata (strain ATCC 2001 / BCRC 20586 / JCM 3761 / NBRC 0622 / NRRL Y-65 / CBS 138) (Yeast) (Nakaseomyces glabratus): GLN1 (Q6FMT6)
- Canis lupus familiaris (Dog) (Canis familiaris): GLUL (Q8HZM5)
- Cereibacter sphaeroides (Rhodobacter sphaeroides): glnA (P43518)
- Chlamydomonas reinhardtii (Chlamydomonas smithii): GLN1 (Q42688), GLN2 (Q42689)
- Clostridium saccharobutylicum: glnA (P10656)
- Colletotrichum gloeosporioides (Anthracnose fungus) (Glomerella cingulata): GLN1 (Q12613)
- Cricetulus griseus (Chinese hamster) (Cricetulus barabensis griseus): GLUL (P04773)
- Cryptococcus deneoformans (strain B-3501A) (Cryptococcus neoformans var. neoformans serotype D): GLN1 (P0CN85)
- Cryptococcus deneoformans (strain JEC21 / ATCC MYA-565) (Cryptococcus neoformans var. neoformans serotype D): GLN1 (P0CN84)
- Daucus carota (Wild carrot): GLN1 (O22504), GLN2 (O22506)
- Debaryomyces hansenii (strain ATCC 36239 / CBS 767 / BCRC 21394 / JCM 1990 / NBRC 0083 / IGC 2968) (Yeast) (Torulaspora hansenii): GLN1 (Q6B4U7)
- Dictyostelium discoideum (Social amoeba): glnA1 (Q86B00), glnA2 (P0C7B6), glnA3 (Q54WR9)
- Drosophila melanogaster (Fruit fly): Gs1 (P20477), Gs2 (P20478)
- Dunaliella salina (Green alga) (Protococcus salinus): P11600
- Emiliania huxleyi (Coccolithophore) (Pontosphaera huxleyi): P81643
- Eremothecium gossypii (strain ATCC 10895 / CBS 109.51 / FGSC 9923 / NRRL Y-1056) (Yeast) (Ashbya gossypii): GLN1 (Q75BT9)
- Escherichia coli (strain K12): glnA (P0A9C5)
- Escherichia coli O157:H7: glnA (P0A9C7)
- Escherichia coli O6:H1 (strain CFT073 / ATCC 700928 / UPEC): glnA (P0A9C6)
- Frankia alni: glnA (P46033), glnII (P20805)
- Fusarium fujikuroi (Bakanae and foot rot disease fungus) (Gibberella fujikuroi): GLN1 (Q9C2U9)
- Fusarium solani subsp. phaseoli (Nectria haematococca): GLN1 (Q9UUN6)
- Gallus gallus (Chicken): GLUL (P16580)
- Glycine max (Soybean) (Glycine hispida): P24099, O82560
- Haemophilus influenzae (strain ATCC 51907 / DSM 11121 / KW20 / Rd): glnA (P43794)
- Halobacterium salinarum (strain ATCC 700922 / JCM 11081 / NRC-1) (Halobacterium halobium): glnA (Q9HNI2)
- Haloferax mediterranei (strain ATCC 33500 / DSM 1411 / JCM 8866 / NBRC 14739 / NCIMB 2177 / R-4) (Halobacterium mediterranei): glnA3 (I3R176)
- Haloferax volcanii (strain ATCC 29605 / DSM 3757 / JCM 8879 / NBRC 14742 / NCIMB 2012 / VKM B-1768 / DS2) (Halobacterium volcanii): glnA (P43386)
- Hebeloma cylindrosporum: GLN1 (Q96UV5)
- Helicobacter pylori (strain ATCC 700392 / 26695) (Campylobacter pylori): glnA (P94845)
- Helicobacter pylori (strain J99 / ATCC 700824) (Campylobacter pylori J99): glnA (Q9ZLW5)
- Homo sapiens (Human): GLUL (P15104)
- Hordeum vulgare (Barley): P13564, Q06378
- Kluyveromyces lactis (strain ATCC 8585 / CBS 2359 / DSM 70799 / NBRC 1267 / NRRL Y-1140 / WM37) (Yeast) (Candida sphaerica): GLN1 (Q874T6)
- Lactobacillus delbrueckii subsp. bulgaricus: glnA (P45627)
- Lactococcus lactis subsp. lactis (strain IL1403) (Streptococcus lactis): glnA (Q9CDL9)
- Lactuca sativa (Garden lettuce): P23712
- Lotus japonicus (Lotus corniculatus var. japonicus): GLN1 (Q42899)
- Lupinus angustifolius (Narrow-leaved blue lupine): P14636
- Lupinus luteus (European yellow lupine): P52782
- Macaca fascicularis (Crab-eating macaque) (Cynomolgus monkey): GLUL (Q4R7U3)
- Medicago sativa (Alfalfa): P04078, GS2 (Q9XQ94), GS1 (Q43785)
- Methanocaldococcus jannaschii (strain ATCC 43067 / DSM 2661 / JAL-1 / JCM 10045 / NBRC 100440) (Methanococcus jannaschii): glnA (Q60182)
- Methanococcus maripaludis (strain DSM 14266 / JCM 13030 / NBRC 101832 / S2 / LL): glnA (O59648)
- Methanococcus voltae: glnA (P21154)
- Methanosarcina mazei (strain ATCC BAA-159 / DSM 3647 / Goe1 / Go1 / JCM 11833 / OCM 88) (Methanosarcina frisia): glnA1 (Q8PY99)
- Methanothermobacter thermautotrophicus (strain ATCC 29096 / DSM 1053 / JCM 10044 / NBRC 100330 / Delta H) (Methanobacterium thermoautotrophicum): glnA (O27612)
- Methylococcus capsulatus (strain ATCC 33009 / NCIMB 11132 / Bath): glnA (P15124)
- Microchaete diplosiphon (Fremyella diplosiphon): glnA (P33035)
- Mus musculus (Mouse): Glul (P15105)
- Mycobacterium bovis (strain ATCC BAA-935 / AF2122/97): glnA2 (P64246), glnA1 (P0A591)
- Mycobacterium tuberculosis (strain ATCC 25618 / H37Rv): glnA2 (P9WN37), glnA1 (P9WN39)
- Mycobacterium tuberculosis (strain CDC 1551 / Oshkosh): glnA2 (P9WN36), glnA1 (P9WN38)
- Mycolicibacterium smegmatis (strain ATCC 700084 / mc(2)155) (Mycobacterium smegmatis): glnA (A0R083), glnA (A0R079)
- Neisseria gonorrhoeae: glnA (P25821)
- Neurospora crassa (strain ATCC 24698 / 74-OR23-1A / CBS 708.71 / DSM 1257 / FGSC 987): gln-1 (Q86ZF9)
- Nicotiana plumbaginifolia (Leadwort-leaved tobacco) (Tex-Mex tobacco): P12424
- Nostoc sp. (strain PCC 7120 / SAG 25.82 / UTEX 2576): glnA (P00964)
- Oryza sativa subsp. japonica (Rice): GLN1-1 (P14656), GLN1-2 (P14654), GLN1-3 (Q4W8D0), GLN2 (P14655)
- Panulirus argus (Caribbean spiny lobster) (Palinurus argus): Q04831
- Pasteurella multocida (strain Pm70): glnA (Q9CLP2)
- Phaseolus vulgaris (Kidney bean) (French bean): P04770, P04771, Gln-gamma (P00965), P15102
- Phormidium lapideum: P20479
- Picosynechococcus sp. (strain ATCC 27264 / PCC 7002 / PR-6) (Agmenellum quadruplicatum): glnA (P28605)
- Pinus pinaster (Maritime pine): P81107
- Pinus sylvestris (Scotch pine): P52783
- Pisum sativum (Garden pea) (Lathyrus oleraceus): GS1 (P08282), GS2 (P08281), GS3A (P07694), GS3B (Q43066)
- Proteus hauseri: glnA (P28786)
- Pseudomonas aeruginosa (strain ATCC 15692 / DSM 22644 / CIP 104116 / JCM 14847 / LMG 12228 / 1C / PRS 101 / PAO1): glnA (Q9HU65)
- Pseudomonas taetrolens: glnA (Q3V5W6)
- Pyrococcus abyssi (strain GE5 / Orsay): glnA (Q9UY99)
- Pyrococcus furiosus (strain ATCC 43587 / DSM 3638 / JCM 8422 / Vc1): glnA (Q05907)
- Pyrococcus horikoshii (strain ATCC 700860 / DSM 12428 / JCM 9974 / NBRC 100139 / OT-3): glnA (O58097)
- Pyrococcus woesei: glnA (P36687)
- Rattus norvegicus (Rat): Glul (P09606)
- Rhizobium leguminosarum bv. phaseoli: glnII (Q02154), glnT (P31592)
- Rhizobium leguminosarum bv. viciae: glnA (P09826)
- Rhizobium meliloti (Ensifer meliloti) (Sinorhizobium meliloti): glnII (P45626)
- Rhizobium meliloti (strain 1021) (Ensifer meliloti) (Sinorhizobium meliloti): glnA (Q59747), glnT (O87393)
- Rhodobacter capsulatus (Rhodopseudomonas capsulata): glnA (P13499)
- Saccharolobus solfataricus (strain ATCC 35092 / DSM 1617 / JCM 11322 / P2) (Sulfolobus solfataricus): glnA (P23794)
- Saccharomyces cerevisiae (strain ATCC 204508 / S288c) (Baker's yeast): GLN1 (P32288)
- Salmonella typhi: glnA (P0A1P7)
- Salmonella typhimurium (strain LT2 / SGSC1412 / ATCC 700720): glnA (P0A1P6)
- Schizosaccharomyces pombe (strain 972 / ATCC 24843) (Fission yeast): gln1 (Q09179)
- Shigella flexneri: glnA (P0A9C8)
- Squalus acanthias (Spiny dogfish): P41320
- Staphylococcus aureus: glnA (P0A040)
- Staphylococcus aureus (strain COL): glnA (Q5HGC3)
- Staphylococcus aureus (strain MRSA252): glnA (Q6GHC6)
- Staphylococcus aureus (strain MSSA476): glnA (Q6G9Q4)
- Staphylococcus aureus (strain MW2): glnA (P0A039)
- Staphylococcus aureus (strain Mu50 / ATCC 700699): glnA (P60890)
- Staphylococcus aureus (strain N315): glnA (P99095)
- Staphylococcus epidermidis (strain ATCC 12228 / FDA PCI 1200): glnA (Q8CSR8)
- Staphylococcus epidermidis (strain ATCC 35984 / DSM 28319 / BCRC 17069 / CCUG 31568 / BM 3577 / RP62A): glnA (Q5HPN2)
- Streptomyces coelicolor (strain ATCC BAA-471 / A3(2) / M145): glnA (P15106)
- Streptomyces filamentosus (Streptomyces roseosporus): glnA (P77958)
- Streptomyces hygroscopicus: glnB (P22878)
- Streptomyces viridochromogenes: glnA (Q05542), glnII (P19432)
- Suillus bovinus (Jersey cow bolete) (Boletus bovinus): GLNA (Q8J1R3)
- Sulfolobus acidocaldarius (strain ATCC 33909 / DSM 639 / JCM 8929 / NBRC 15157 / NCIMB 11770): glnA (Q9HH09)
- Sus scrofa (Pig): GLUL (P46410)
- Synechocystis sp. (strain ATCC 27184 / PCC 6803 / Kazusa): glnA (P77961)
- Thermococcus kodakarensis (strain ATCC BAA-918 / JCM 12380 / KOD1) (Pyrococcus kodakaraensis (strain KOD1)): glnA (O08467)
- Thermotoga maritima (strain ATCC 43589 / DSM 3109 / JCM 10099 / NBRC 100826 / MSB8): glnA (P36205)
- Thermus thermophilus (strain ATCC 27634 / DSM 579 / HB8): TTHA1329 (Q5SIP0)
- Trichodesmium thiebautii: glnA (P51120)
- Tuber borchii (White truffle): GLN1 (Q86ZU6)
- Vibrio alginolyticus: glnA (P19904)
- Vibrio cholerae serotype O1 (strain ATCC 39315 / El Tor Inaba N16961): glnAv (Q9KNJ2)
- Vigna aconitifolia (Moth bean) (Phaseolus aconitifolius): P32289
- Vitis sp. (Grape): P85087
- Vitis vinifera (Grape): GS1-1 (P51118), GS1-2 (P51119)
- Xenopus laevis (African clawed frog): glul (P51121)
- Yarrowia lipolytica (strain CLIB 122 / E 150) (Yeast) (Candida lipolytica): GLN1 (Q6C3E0)
- Zea mays (Maize): GLN6 (P38559), GLN2 (P38560), GLN4 (P38561), GLN5 (P38562), GS1-5 (P38563), GLN2 (P25462)
